MNXR177505: RXN-9590.c

Reaction: Acyl-Phosphates + ACP = Acyl-[acyl-carrier protein] + phosphate
Not balanced or not checked.
Compounds:
- Acyl-Phosphates (MNXM491065; seedM:cpd22306), CO5P*, charge -2, SMILES [*]C(=O)OP(=O)([O-])[O-]
- ACP (MNXM740696; seedM:cpd11493)
- Acyl-[acyl-carrier protein] (MNXM729096; seedM:cpd11628)
- phosphate (MNXM9; chebi:43474), HO4P, charge -2, SMILES [H]OP(=O)([O-])[O-]
EC numbers: 2.3.1.cq

The same reaction in each source database:
- ModelSEED rxn25683 (RXN-9590.c): Phosphate + Acyl-[acyl-carrier protein] = ACP + Acyl-Phosphates
